EC 1.2.1.12: glyceraldehyde-3-phosphate dehydrogenase (phosphorylating) (BRENDA) (part 15 of 17)
Reaction: D-glyceraldehyde 3-phosphate + phosphate + NAD+ = 3-phospho-D-glyceroyl phosphate + NADH + H+

Protein in Lactococcus lactis ssp. cremoris: MG1363 and relA acid-resistant mutant [Mercade 2006]
Cofactors in Lactococcus lactis ssp. cremoris: NADH [Mercade 2006]
Inhibitors (-) in Lactococcus lactis ssp. cremoris: the NADH/NAD+ ratio is shown to modulate the in vivo activity; the wild type GADPH is strongly inhibited in vitro by decreased pH values [Mercade 2006]
Specific activity in Lactococcus lactis ssp. cremoris: 0.891 µmol/min/mg (strain MG1363, pH 6.6) [Mercade 2006]; 1.38 µmol/min/mg (strain MG1363, pH 5.0) [Mercade 2006]; 3.01 µmol/min/mg (strain MG1363, pH 4.7) [Mercade 2006]; 3.92 µmol/min/mg (relA acid-resistant mutant, pH 6.6) [Mercade 2006]; 4.313 µmol/min/mg (strain MG1363, pH 4.4) [Mercade 2006]; 4.49 µmol/min/mg (relA acid-resistant mutant, pH 4.7) [Mercade 2006]
pH optimum in Lactococcus lactis ssp. cremoris: 7.2 (activity assay) [Mercade 2006]
Temperature optimum in Lactococcus lactis ssp. cremoris: 30 °C (activity assay) [Mercade 2006]
Names used in Lactococcus lactis ssp. cremoris: GAPDH [Mercade 2006]; glyceraldehyde-3-phosphate dehydrogenase [Mercade 2006]

Protein in Huso huso: studied in [Deparade 1981]
Natural substrates and products in Huso huso: D-glyceraldehyde 3-phosphate + phosphate + NAD+ -> 3-phospho-D-glyceroyl phosphate + NADH (key enzyme of glycolysis) [Deparade 1981]
Substrates and products in Huso huso: D-glyceraldehyde 3-phosphate + C8-(4-(2,2,6,6-tetramethyl-piperidinyl-l-oxyl)-amino)-NAD+ + phosphate -> 3-phospho-D-glyceroyl phosphate + C8-(4-(2,2,6,6-tetramethyl-piperidinyl-l-oxyl)-amino)-NADH [Deparade 1981]; D-glyceraldehyde 3-phosphate + N6-(4-(2,2,6,6-tetramethyl-piperidinyl-1-oxyl))-NAD+ + phosphate -> 3-phospho-D-glyceroyl phosphate + N6-(4-(2,2,6,6-tetramethyl-piperidinyl-1-oxyl)-NADH [Deparade 1981]; D-glyceraldehyde 3-phosphate + phosphate + NAD+ -> 3-phospho-D-glyceroyl phosphate + NADH [Deparade 1981]
Cofactors in Huso huso: C6-(4-(2,2,6,6-tetramethyl-piperidinyl-1-oxyl))-NAD+ (can replace NAD+ as cofactor) [Deparade 1981]; C8-(4-(2,2,6,6-tetramethyl-piperidinyl-l-oxyl)-amino)-NAD+ (can replace NAD+ as cofactor) [Deparade 1981]; NAD+ [Deparade 1981]
KM in Huso huso: 0.061 mM for C8-(4-(2,2,6,6-tetramethyl-piperidinyl-l-oxyl)-amino)-NAD+ [Deparade 1981]; 0.097 mM for NAD+ [Deparade 1981]; 0.2 mM for C6-(4-(2,2,6,6-tetramethyl-piperidinyl-1-oxyl))-NAD+ [Deparade 1981]
Source tissue in Huso huso: muscle [Deparade 1981]

Protein in Weizmannia coagulans: KU [Crabb 1981, Crabb 1977]
Substrates and products in Weizmannia coagulans: D-glyceraldehyde 3-phosphate + phosphate + NAD+ -> 3-phospho-D-glyceroyl phosphate + NADH [Crabb 1981, Crabb 1977]
Cofactors in Weizmannia coagulans: NAD+ [Crabb 1981]; NAD+ (enzyme contains 4 equivalents of firmly bound NAD+) [Crabb 1977]
Specific activity in Weizmannia coagulans: 109 µmol/min/mg [Crabb 1977]
Subunits in Weizmannia coagulans: tetramer (4 * 36000, SDS-PAGE) [Crabb 1977]
Molecular weight in Weizmannia coagulans: 36000 Da (4 * 36000, SDS-PAGE) [Crabb 1977]; 146800 Da (equilibrium sedimentation) [Crabb 1977]
pH optimum in Weizmannia coagulans: 8.6 [Crabb 1977]
Thermal stability in Weizmannia coagulans: 55 °C (5 min, 96-98% loss of activity. No inactivation if the ionic strength is increased to 1.8 by addition of NaCl or (NH4)2SO4) [Crabb 1977]
Stability in Weizmannia coagulans: 8 M urea, 30°C, 0.05 M phosphate buffer, 50% loss of activity after 1 min [Crabb 1977]
Purification in Weizmannia coagulans: active-site CNBr peptide [Crabb 1981]

Protein in Paracoccidioides brasiliensis: GPD (Q8X1X3) [Barbosa 2006]
Localisation in Paracoccidioides brasiliensis: cell surface [Barbosa 2006]; cytoplasm [Barbosa 2006]
Molecular weight in Paracoccidioides brasiliensis: 39000 Da (determined by SDS-PAGE and Western Blot analysis) [Barbosa 2006]
pI in Paracoccidioides brasiliensis: 6.8 (one of two identified isoforms) [Barbosa 2006]; 7 (one of two identified isoforms) [Barbosa 2006]
Cloning in Paracoccidioides brasiliensis: into the TOPO pET100 expression vector for transformation of Escherichia coli XL1-Blue competent cells [Barbosa 2006]
Purification in Paracoccidioides brasiliensis: purified on a Ni-nitrilotriacetic acid resin column [Barbosa 2006]
Renaturation in Paracoccidioides brasiliensis: lysis buffer contains 6 M guanidine hydrochloride, during purification bound proteins are eluted with native elution buffer to refold the protein [Barbosa 2006]
Application in Paracoccidioides brasiliensis: medicine (the pathogenic fungus causes paracoccidioidomycosis, GAPDH is reported as an adhesin, which can be related to fungus adhesion and invasion) [Barbosa 2006]
Names used in Paracoccidioides brasiliensis: GAPDH [Barbosa 2006]; glyceraldehyde-3-phosphate dehydrogenase [Barbosa 2006]

Protein in Lactococcus lactis: studied in [Even 1999]
Substrates and products in Lactococcus lactis: D-glyceraldehyde 3-phosphate + phosphate + NAD+ -> 3-phospho-D-glyceroyl phosphate + NADH + H+ [Even 1999]
Cofactors in Lactococcus lactis: NAD+ [Even 1999]
Inhibitors (-) in Lactococcus lactis: iodoacetate [Even 1999]; no inhibition by D-glucose 6-phosphate, D-fructose 6-phosphate, D-fructose 1,6-bisphosphate, dihydroxyacetone phosphate, phosphoenolpyruvate, pyruvate [Even 1999]; NADH (competitive) [Even 1999]
Ki in Lactococcus lactis: 0.02 mM for NADH (30°C, pH 7.2, competitive inhibitor, no effect on the maximum velocity) [Even 1999]; 0.145 mM for iodoacetate (30°C, pH 7.2) [Even 1999]
KM in Lactococcus lactis: 0.2 mM for NAD+ (30°C, pH 7.2) [Even 1999]; 0.55 mM for D-glyceraldehyde 3-phosphate (30°C, pH 7.2) [Even 1999]
kcat in Lactococcus lactis: 70 s-1 for NAD+ (30°C, pH 7.2) [Even 1999]
Storage in Lactococcus lactis: -20°C [Even 1999]

Protein in Caenorhabditis elegans: studied in [Yarbrough 1987, Yarbrough 1984]
Natural substrates and products in Caenorhabditis elegans: activity of isoenzyme 2 increases during postembryonic development [Yarbrough 1984]
Substrates and products in Caenorhabditis elegans: D-glyceraldehyde 3-phosphate + phosphate + NAD+ -> 3-phospho-D-glyceroyl phosphate + NADH [Yarbrough 1987, Yarbrough 1984]
Cofactors in Caenorhabditis elegans: NAD+ [Yarbrough 1987, Yarbrough 1984]
Source tissue in Caenorhabditis elegans: isoenzyme 1 is present in all cells [Yarbrough 1984]; muscle (isoenzyme 2 is body-wall muscle specific activity located within the actin-containing I and A zones of the nematodes sarcomers) [Yarbrough 1984]
Subunits in Caenorhabditis elegans: tetramer (4 * 38500, SDS-PAGE) [Yarbrough 1984]
Molecular weight in Caenorhabditis elegans: 38500 Da (4 * 38500, SDS-PAGE) [Yarbrough 1984]; 131000 Da (gel filtration) [Yarbrough 1984]
Cloning in Caenorhabditis elegans: determination of complete nucleotide sequence of the coding as well as the noncoding flanking regions of the gene [Yarbrough 1987]
Purification in Caenorhabditis elegans: isoenzyme 1 and 2 [Yarbrough 1984]

Protein in Panulirus versicolor: studied in [Lin 1993]; P56649 [Shen 2002]
Substrates and products in Panulirus versicolor: D-glyceraldehyde 3-phosphate + phosphate + NAD+ -> 3-phospho-D-glyceroyl phosphate + NADH [Lin 1993]
Cofactors in Panulirus versicolor: NAD+ [Lin 1993]; thio-NAD+ (the coenzyme analogue binds in a non-productive manner, resulting in a disordered thionicotinamide ring and rearranged active-site residues, effective as substrate to replace NAD+) [Shen 2002]
Inhibitors (-) in Panulirus versicolor: ADP-ribose (coenzyme analogue with a non-cooperative behaviour of binding, is a potent competitive inhibitor) [Shen 2002]
Source tissue in Panulirus versicolor: tail muscle [Shen 2002]
Crystal structure in Panulirus versicolor: enzyme carrying a fluorescent NAD+ derivative at 2.7 A resolution [Lin 1993]; structures of D-glyceraldehyde-3-phosphate dehydrogenase complexed with coenzyme analogues ADPribose and thio-NAD+. The crystals of both GAPDH complexes belong to the same space group C2 as holeenzyme or apoenzyme, but with different unit-cell parameters [Shen 2002]
Names used in Panulirus versicolor: D-glyceraldehyde-3-phosphate dehydrogenase [Shen 2002]; GAPDH [Shen 2002]

Protein in Lentinus polychrous: D3K1B6 (commonly known as hed kradang) [Thanonkeo 2010]
Substrates and products in Lentinus polychrous: D-glyceraldehyde 3-phosphate + phosphate + NAD+ -> 3-phospho-D-glyceroyl phosphate + NADH [Thanonkeo 2010]
Cofactors in Lentinus polychrous: NAD+ [Thanonkeo 2010]
Function in Lentinus polychrous: physiological function (the GAPDH gene product is a heat shock protein which might be involved in the developmental phase of the Lentinus polychrous) [Thanonkeo 2010]
Expression in Lentinus polychrous: up-regulated (heat (45°C) and cold (10°C) treatments for 6 h increase the expression level of GAPDH gene approximately 6fold, whereas ethanol (6% (v/v)) and salt (1 M) treatments for 6 h increase the expression of the GAPDH gene about 3fold, as compared to the control condition) [Thanonkeo 2010]
Source tissue in Lentinus polychrous: fruit body [Thanonkeo 2010]; mycelium [Thanonkeo 2010]
Molecular weight in Lentinus polychrous: 36200 Da (calculated from amino acid sequence) [Thanonkeo 2010]
pI in Lentinus polychrous: 5.6 (calculated from amino acid sequence) [Thanonkeo 2010]
Cloning in Lentinus polychrous: expressed in Escherichia coli JM109 cells [Thanonkeo 2010]
Names used in Lentinus polychrous: GAPDH [Thanonkeo 2010]

Protein in Acropora millepora: A0A3F2YLZ0 [Perez 2021]
Natural substrates and products in Acropora millepora: D-glyceraldehyde 3-phosphate + phosphate + NAD+ -> 3-phospho-D-glyceroyl phosphate + NADH + H+ [Perez 2021]
Cofactors in Acropora millepora: NAD+ (analysis of the structure of the cofactor-enzyme complex (PDB ID 6PX2) reveals variable NAD+ occupancy across the four monomers of the tetrameric enzyme. The NAD+ binding sites of the tetramer are occupied to different extents, overview) [Perez 2021]
Function in Acropora millepora: metabolism (glyceraldehyde-3-phosphate dehydrogenase is a critical metabolic enzyme in the stony coral Acropora millepora) [Perez 2021]; the GAPDH enzyme from the reef-building stony coral Acropora millepora is a rather typical eukaryotic GAPDH, comprising an N-terminal NAD+-binding Rossman fold and a catalytic domain that provides important active site residues [Perez 2021]
Subunits in Acropora millepora: homotetramer [Perez 2021]
Thermal stability in Acropora millepora: the thermal stability of glyceraldehyde-3-phosphate dehydrogenase increases significantly in the presence of its cofactor NAD+. Incubation of Acropora millepora GAPDH with NAD+ increases its melting temperature by 15°C [Perez 2021]; 63.2 °C (enzyme without NAD+) [Perez 2021]; 78.4 °C (NAD+-bound enzyme) [Perez 2021]
Crystal structure in Acropora millepora: X-ray diffraction structure determination and analysis at 2.4 A resolution, structure modeling [Perez 2021]
Names used in Acropora millepora: glyceraldehyde-3-phosphate dehydrogenase [Perez 2021]

Protein in Canis lupus familiaris: studied in [Harris 1976, Kuravsky 2007]
Substrates and products in Canis lupus familiaris: D-glyceraldehyde 3-phosphate + phosphate + NAD+ -> 3-phospho-D-glyceroyl phosphate + NADH [Harris 1976]; D-glyceraldehyde 3-phosphate + phosphate + NAD+ -> 3-phospho-D-glyceroyl phosphate + NADH + H+ [Kuravsky 2007]
Cofactors in Canis lupus familiaris: NAD+ [Harris 1976, Kuravsky 2007]
Localisation in Canis lupus familiaris: cytosol [Kuravsky 2007]; nucleus [Kuravsky 2007]
Source tissue in Canis lupus familiaris: muscle [Harris 1976]; sperm [Kuravsky 2007]
Names used in Canis lupus familiaris: GAPD (somatic isoenzyme of glyceraldehyde-3-phosphate dehydrogenase) [Kuravsky 2007]; GAPDS (sperm-specific isoenzyme of glyceraldehyde-3-phosphate dehydrogenase) [Kuravsky 2007]

Protein in Pleurodeles waltl: Q8AXB5 [Mounaji 2003]
Substrates and products in Pleurodeles waltl: D-glyceraldehyde 3-phosphate + phosphate + NAD+ -> 3-phospho-D-glyceroyl phosphate + NADH [Mounaji 2003]
Cofactors in Pleurodeles waltl: NAD+ [Mounaji 2003]
Inhibitors (-) in Pleurodeles waltl: CdCl2 (20 mM, about 30% inhibition. 10 mM, 70% inhibition) [Mounaji 2003]; CuSO4 (0.001 mM, 90% inhibition within 2 min) [Mounaji 2003]; ZnSO4 (20 mM, 70% inhibition) [Mounaji 2003]
Subunits in Pleurodeles waltl: tetramer (4 * 37000, SDS-PAGE) [Mounaji 2003]
Molecular weight in Pleurodeles waltl: 37000 Da (4 * 37000, SDS-PAGE) [Mounaji 2003]
pI in Pleurodeles waltl: 6.9 (isoelectric focusing) [Mounaji 2003]
Names used in Pleurodeles waltl: GAPDH [Mounaji 2003]

Protein in Xenopus laevis: studied in [Mounaji 2003]
Substrates and products in Xenopus laevis: D-glyceraldehyde 3-phosphate + phosphate + NAD+ -> 3-phospho-D-glyceroyl phosphate + NADH [Mounaji 2003]
Cofactors in Xenopus laevis: NAD+ [Mounaji 2003]
Inhibitors (-) in Xenopus laevis: CdCl2 (20 mM, about 65% inhibition) [Mounaji 2003]; CuSO4 (0.001 mM, 70% inhibition in 2 min) [Mounaji 2003]; ZnSO4 (20 mM, 50% inhibition) [Mounaji 2003]
Subunits in Xenopus laevis: tetramer (4 * 35000, SDS-PAGE) [Mounaji 2003]
Molecular weight in Xenopus laevis: 35000 Da (4 * 35000, SDS-PAGE) [Mounaji 2003]
pI in Xenopus laevis: 7.1 (isoelectric focusing) [Mounaji 2003]
Names used in Xenopus laevis: GAPDH [Mounaji 2003]

Protein in Cavia porcellus: studied in [Svedruzic 2006]
Cofactors in Cavia porcellus: NADH [Svedruzic 2006]
Specific activity in Cavia porcellus: 190 µmol/min/mg [Svedruzic 2006]
Localisation in Cavia porcellus: cytosol [Svedruzic 2006]
Source tissue in Cavia porcellus: muscle [Svedruzic 2006]
Subunits in Cavia porcellus: tetramer [Svedruzic 2006]
pH optimum in Cavia porcellus: 7.4 (activity assay) [Svedruzic 2006]
Names used in Cavia porcellus: GAPDH [Svedruzic 2006]; glyceraldehyde-3-phosphate dehydrogenase [Svedruzic 2006]; pmGAPDH [Svedruzic 2006]

Protein in Streptococcus pyogenes: gap (P0C0G6) [Terao 2006]
Localisation in Streptococcus pyogenes: cell surface (in complex with the streptococcal plasmin receptor, Plr, and streptococcal surface dehydrogenase, SDH) [Terao 2006]; extracellular (the Plr-SDH-GAPDH complex is expressed on the bacterial surface and released from cells) [Terao 2006]
pH optimum in Streptococcus pyogenes: 8.5 (the enzymatic activity of cell-associated Plr-SDH-GAPDH complex is measured) [Terao 2006]
Temperature optimum in Streptococcus pyogenes: 37 °C (the enzymatic activity of cell-associated Plr-SDH-GAPDH complex is measured) [Terao 2006]
Cloning in Streptococcus pyogenes: a 1008 bp DNA fragment from the plr-sdh-gapdh gene is ligated into the vector pGEX-6P-1 for expression of the protein in Escherichia coli BL212DE3 cells [Terao 2006]
Purification in Streptococcus pyogenes: recombinant protein is purified using glutathione-Sepharose 4B and PreScission protease [Terao 2006]
Application in Streptococcus pyogenes: medicine (the Plr-SDH-GAPDH complex participates in invasive streptococcal infections) [Terao 2006]
Names used in Streptococcus pyogenes: GAPDH [Terao 2006]; glyceraldehyde-3-phosphate dehydrogenase [Terao 2006]

Protein in Streptococcus oralis: studied in [Nagata 2009]; gapdh (Q76BL9) (gapdh (Q76BL9): ATCC 9811) [Maeda 2013]
Natural substrates and products in Streptococcus oralis: D-glyceraldehyde 3-phosphate + phosphate + NAD+ -> 3-phospho-D-glyceroyl phosphate + NADH + H+ [Maeda 2013]; Streptococcus oralis glyceraldehyde-3-phosphate dehydrogenase shows high affinity for tonB-dependent receptor protein RagA4, arginine-specific proteinase B, 4-hydroxybutyryl-coenzyme A dehydratase, glyceraldehyde-3-phosphate dehydrogenase, NAD-dependent glutamate dehydrogenase, and malate dehydrogenase from Porphyromonas gingivalis which function as regulators in biofilm formation with oral streptococci [Maeda 2013]
Cofactors in Streptococcus oralis: NAD+ [Maeda 2013]
Function in Streptococcus oralis: physiological function interaction of GAPDH with Porphyromonas gingivalis major fimbrae plays an important role in Porphyromonas gingivalis colonization. Amino acid residues 166 to 183 of Streptococcus oralis GAPDH exhibit the strongest binding activity toward rFimA, and the synthetic peptide corresponding to amino acid residues 166 to 183 of GAPDH, peptide DNFGVVEGLMTTIHAYTG inhibits Streptococcus oralis-Porphyromonas gingivalis biofilm formation in a dose-dependent manner. The peptide inhibits interbacterial biofilm formation by several oral streptococci and Porphyromonas gingivalis strains with different types of FimA Streptococcus oralis [Nagata 2009]; physiological function (enzyme shows high affinity for Porphyromonas gingivalis proteins tonB-dependent receptor protein RagA4, 4-hydroxybutyryl-coenzyme A dehydratase AbfD, GAPDH, NAD-dependent glutamate dehydrogenase GDH, and malate dehydrogenase MDH. tonB-Dependent receptor protein RagA4, 4-hydroxybutyryl-coenzyme A dehydratase AbfD and NAD-dependent glutamate dehydrogenase GDH enhance coaggregation, whereas GAPDH and malate dehydrogenase inhibite coaggregation) [Maeda 2013]
Subunits in Streptococcus oralis: More interaction of GAPDH with Porphyromonas gingivalis major fimbrae plays an important role in Porphyromonas gingivalis colonization. Amino acid residues 166 to 183 of Streptococcus oralis GAPDH exhibit the strongest binding activity toward rFimA, and the synthetic peptide corresponding to amino acid residues 166 to 183 of GAPDH, peptide DNFGVVEGLMTTIHAYTG inhibits Streptococcus oralis-Porphyromonas gingivalis biofilm formation in a dose-dependent manner. The peptide inhibits interbacterial biofilm formation by several oral streptococci and Porphyromonas gingivalis strains with different types of FimA Streptococcus oralis [Nagata 2009]
Application in Streptococcus oralis: medicine (the Porphyromonas gingivalis client proteins tonB-dependent receptor protein RagA4, 4-hydroxybutyryl-coenzyme A dehydratase AbfD, GAPDH, NAD-dependent glutamate dehydrogenase GDH, and malate dehydrogenase MDH function as regulators in Porphyromonas gingivalis biofilm formation with oral streptococci) [Maeda 2013]
Names used in Streptococcus oralis: GAPDH [Maeda 2013]

Protein in Synechococcus elongatus: gap2 (Q9R6W2) [Matsumura 2011]
Natural substrates and products in Synechococcus elongatus: D-glyceraldehyde 3-phosphate + phosphate + NAD+ -> 3-phospho-D-glyceroyl phosphate + NADH + H+ [Matsumura 2011]
Cofactors in Synechococcus elongatus: NAD+ [Matsumura 2011]
Inhibitors (-) in Synechococcus elongatus: the C-terminus of CP12 is inserted into the active-site region of glyceraldehyde-3-phosphate dehydrogenase, resulting in competitive inhibition of the enzyme [Matsumura 2011]
Subunits in Synechococcus elongatus: homotetramer (4 * 36830, MALDI-TOF mass spectrometry) [Matsumura 2011]
Molecular weight in Synechococcus elongatus: 36830 Da (4 * 36830, MALDI-TOF mass spectrometry) [Matsumura 2011]
Crystal structure in Synechococcus elongatus: crystallization of the ternary complex between GAPDH, intrinsically disordered protein CP12 and NAD+ in both the absence and presence of copper. The oxidized CP12 proten becomes partially structured upon GAPDH binding. The C-terminus of CP12 is inserted into the active-site region of GAPDH, resulting in competitive inhibition of GAPDH [Matsumura 2011]; in complex with CP12 and NAD+, hanging drop vapor diffusion method, using 20% (w/v) PEG3350 and 0.2 M magnesium acetate [Matsumura 2011]
Names used in Synechococcus elongatus: gap2 [Matsumura 2011]; GAPDH [Matsumura 2011]

Protein in Mammalia: studied in [Sirover 2005]
Localisation in Mammalia: cytosol [Sirover 2005]; membrane [Sirover 2005]; nucleus [Sirover 2005]
Post-translational modification in Mammalia: phosphoprotein (suggested for enzymatic mechanismn which modifiy GAPDHc to GAPDHn) [Sirover 2005]
pI in Mammalia: 7-7.5 (GAPDHc, localized in the cytosol) [Sirover 2005]; 8.6-8.7 (GAPDHn, localized in the nucleus) [Sirover 2005]
Names used in Mammalia: GAPDH [Sirover 2005]; glyceraldehyde-3-phosphate dehydrogenase [Sirover 2005]

Protein in Lactobacillus crispatus: studied in [Antikainen 2007]
Substrates and products in Lactobacillus crispatus: D-glyceraldehyde 3-phosphate + phosphate + NAD+ -> 3-phospho-D-glyceroyl phosphate + NADH + H+ [Antikainen 2007]; binds plasminogen [Antikainen 2007]
Cofactors in Lactobacillus crispatus: NAD+ [Antikainen 2007]
Localisation in Lactobacillus crispatus: cell surface (GAPDH attaches to the cell wall at pH 5 but is released to the medium at pH 8) [Antikainen 2007]; extracellular (GAPDH attaches to the cell wall at pH 5 but is released to the medium at pH 8) [Antikainen 2007]
pH stability in Lactobacillus crispatus: 5.6 (GAPDH interacts with lipoteichoic acids at acidic pH values but not at pH values higher than 5.6) [Antikainen 2007]
Purification in Lactobacillus crispatus: NAD affinity chromatography [Antikainen 2007]
Names used in Lactobacillus crispatus: GAPDH [Antikainen 2007]

Protein in Pinus nigra: studied in [Wieloch 2021]
Natural substrates and products in Pinus nigra: D-glyceraldehyde 3-phosphate + phosphate + NAD+ -> 3-phospho-D-glyceroyl phosphate + NADH + H+ [Wieloch 2021]
Cofactors in Pinus nigra: NAD+ [Wieloch 2021]
Function in Pinus nigra: metabolism (the enzyme is important in the carbon metabolism in plant leaves, overview) [Wieloch 2021]; physiological function (a 13C signal (i.e. systematic 13C/12C variation) at tree-ring glucose C-4 signal seems to be introduced by glyceraldehyde-3-phosphate dehydrogenases in the cytosol of leaves, which means commitment of glyceraldehyde 3-phosphate to 3-phosphoglycerate versus fructose 1,6-bisphosphate metabolism, and the contribution of non-phosphorylating versus phosphorylating glyceraldehyde-3-phosphate dehydrogenase to catalysing the glyceraldehyde 3-phosphate to 3-phosphoglycerate forward reaction of glycolysis. Modelling of the cytosolic oxidation-reduction (COR) cycle, a carbon-neutral mechanism supplying NADPH at the expense of ATP and NADH, which may help to maintain leaf-cytosolic redox balances. Carbon isotope fractionation by glyceraldehyde-3-phosphate dehydrogenase (GAPDH) is modelled. A positive correlation between air vapour pressure deficit and 13C discrimination at glucose C-4 is observed) [Wieloch 2021]
Localisation in Pinus nigra: cytosol [Wieloch 2021]
Source tissue in Pinus nigra: leaf [Wieloch 2021]
Names used in Pinus nigra: glyceraldehyde-3-phosphate dehydrogenase [Wieloch 2021]; p-GAPDH [Wieloch 2021]

Protein in Zymomonas mobilis: studied in [Pawluk 1986, Conway 1987]
Substrates and products in Zymomonas mobilis: D-glyceraldehyde 3-phosphate + phosphate + NAD+ -> 3-phospho-D-glyceroyl phosphate + NADH [Pawluk 1986, Conway 1987]
Cofactors in Zymomonas mobilis: NAD+ [Pawluk 1986, Conway 1987]
Subunits in Zymomonas mobilis: tetramer (4 * 40000-42000, SDS-PAGE) [Pawluk 1986]; x * 41000, SDS-PAGE [Conway 1987]
Molecular weight in Zymomonas mobilis: 150000 Da (gel filtration) [Pawluk 1986]; 41000 Da (x * 41000, SDS-PAGE) [Conway 1987]
Stability in Zymomonas mobilis: rapid loss of activity without protection by a thiol [Pawluk 1986]

Protein in Aspergillus nidulans: overproducing transformant and wild-type strain [Hanegraaf 1991]; studied in [Punt 1988]
Natural substrates and products in Aspergillus nidulans: the overproducing transformant grows faster and more efficient than the wild-type strain [Hanegraaf 1991]; 3-phospho-D-glyceroyl phosphate + NADH -> D-glyceraldehyde 3-phosphate + phosphate + NAD+ (enzyme plays a central role in glyconeogenesis) [Punt 1988]; D-glyceraldehyde 3-phosphate + phosphate + NAD+ -> 3-phospho-D-glyceroyl phosphate + NADH (enzyme plays a central role in glycolysis) [Punt 1988]
Substrates and products in Aspergillus nidulans: D-glyceraldehyde 3-phosphate + phosphate + NAD+ -> 3-phospho-D-glyceroyl phosphate + NADH [Hanegraaf 1991, Punt 1988]
Cofactors in Aspergillus nidulans: NAD+ [Hanegraaf 1991, Punt 1988]
Source tissue in Aspergillus nidulans: mycelium [Hanegraaf 1991]

Protein in Thermus aquaticus: studied in [Harris 1980, Harris 1976]
Substrates and products in Thermus aquaticus: D-glyceraldehyde 3-phosphate + phosphate + NAD+ -> 3-phospho-D-glyceroyl phosphate + NADH [Harris 1980, Harris 1976]
Cofactors in Thermus aquaticus: NAD+ [Harris 1980, Harris 1976]
Specific activity in Thermus aquaticus: 16 µmol/min/mg (apoenzyme) [Harris 1980]; 16.5 µmol/min/mg (holoenzyme) [Harris 1980]
Subunits in Thermus aquaticus: tetramer (4 * 36000, SDS-PAGE) [Harris 1980]
Molecular weight in Thermus aquaticus: 36000 Da (4 * 36000, SDS-PAGE) [Harris 1980]
Thermal stability in Thermus aquaticus: 100 °C (pH 7.0, 20 min, 50% inactivation) [Harris 1980]

References:
[Pawluk 1986] Pawluk, A.; Scopes, R.K.; Griffiths-Smith, K. Isolation and properties of the glycolytic enzymes from Zymomonas mobilis. The five enzymes from glyceraldehyde-3-phosphate dehydrogenase through to pyruvate kinase (1986), Biochem. J., 238, 275-281.
[Hanegraaf 1991] Hanegraaf, P.P.F.; Punt, P.J.; van den Hondel, C.A.M.J.J.; Dekker, J.; Yap, W.; van Verseveld, H.W.; Stouthamer, A.H. Construction and physiological characterization of glyceraldehyde-3-phosphate dehydrogenase overproducing transformants of Aspergillus nidulans (1991), Appl. Microbiol. Biotechnol., 34, 765-771.
[Punt 1988] Punt, P.J.; Dingemanse, M.A.; Jacobs-Meijsing, B.J.M.; Pouwels, P.H.; van den Hondel, C.A.M.J.J. Isolation and characterization of the glyceraldehyde-3-phosphate dehydrogenase gene of Aspergillus nidulans (1988), Gene, 69, 49-57.
[Conway 1987] Conway, T.; Sewell, G.W.; Ingram, L.O. Glyceraldehyde-3-phosphate dehydrogenase gene from Zymomonas mobilis: cloning, sequencing, and identification of promoter region (1987), J. Bacteriol., 169, 5653-5662.
[Yarbrough 1987] Yarbrough, P.O.; Hayden, M.A.; Dunn, L.A.; Vermersch, P.S.; Klass, M.R.; Hecht, R.M. The glyceraldehyde-3-phosphate dehydrogenase gene family in the nematode, Caenorhabditis elegans: isolation and characterization of one of the genes (1987), Biochim. Biophys. Acta, 908, 21-33.
[Yarbrough 1984] Yarbrough, P-O.; Hecht, R.M. Two isoenzymes of glyceraldehyde-3-phosphate dehydrogenase in Caenorhabditis elegans. Isolation, properties, and immunochemical characterization (1984), J. Biol. Chem., 259, 14711-14720.
[Deparade 1981] Deparade, M.P.; Gloeggler, K.; Trommer, W.E. Isolation and properties of glyceraldehyde-3-phosphate dehydrogenase from a sturgeon from the Caspian Sea and its interaction with spin-labeled NAD+ derivatives (1981), Biochim. Biophys. Acta, 659, 422-433.
[Crabb 1981] Crabb, J.W.; Murdock, A.L.; Suzuki, T.; Hamilton, J.W.; McLinden, J.H.; Amelunxen, R.E. Sequence homology in the amino-terminal and active-site regions of thermolabile glyceraldehyde-3-phosphate dehydrogenase from a thermophile (1981), J. Bacteriol., 145, 503-512.
[Harris 1980] Harris, J.I.; Hocking, J.D.; Runswick, M.J.; Suzuki, K.; Walker, J.E. D-glyceraldehyde-3-phosphate dehydrogenase. The purification and characterisation of the enzyme from the thermophiles Bacillus stearothermophilus and Thermus aquaticus (1980), Eur. J. Biochem., 108, 535-547.
[Crabb 1977] Crabb, J.W.; Murdock, A.L.; Amelunxen, R.E. Purification and characterization of thermolabile glyceraldehyde-3-phosphate dehydrogenase from the facultative thermophile Bacillus coagulans KU (1977), Biochemistry, 16, 4840-4847.
[Harris 1976] Harris, J.I.; Waters, M. Glyceraldehyde-3-phosphate dehydrogenase (1976), The Enzymes, 3rd Ed. (Boyer, P. D. , ed. ), 13, 1-49.
[Lin 1993] Lin, Z.J.; Li, J.; Zhang, F.M.; Song, S.Y.; Yang, J.; Liang, S.J.; Tsou, C.L. Structure of D-glyceraldehyde-3-phosphate dehydrogenase from Palinurus versicolor carrying the fluorescent NAD derivatives at 2.7 A resolution (1993), Arch. Biochem. Biophys., 302, 161-166.
[Shen 2002] Shen, Y.Q.; Song, S.Y.; Lin, Z.J. Structures of D-glyceraldehyde-3-phosphate dehydrogenase complexed with coenzyme analogues (2002), Acta Crystallogr. Sect. D, 58, 1287-1297.
[Mounaji 2003] Mounaji, K.; Vlassi, M.; Erraiss, N.E.; Wegnez, M.; Serrano, A.; Soukri, A. In vitro effect of metal ions on the activity of two amphibian glyceraldehyde-3-phosphate dehydrogenases: potential metal binding sites (2003), Comp. Biochem. Physiol. B, 135B, 241-254.
[Svedruzic 2006] Svedruzic, Z.M.; Spivey, H.O. Interaction between mammalian glyceraldehyde-3-phosphate dehydrogenase and L-lactate dehydrogenase from heart and muscle (2006), Proteins, 63, 501-511.
[Barbosa 2006] Barbosa, M.S.; Bao, S.N.; Andreotti, P.F.; de Faria, F.P.; Felipe, M.S.; dos Santos Feitosa, L.; Mendes-Giannini, M.J.; Soares, C.M. Glyceraldehyde-3-phosphate dehydrogenase of Paracoccidioides brasiliensis is a cell surface protein involved in fungal adhesion to extracellular matrix proteins and interaction with cells (2006), Infect. Immun., 74, 382-389.
[Mercade 2006] Mercade, M.; Cocaign-Bousquet, M.; Loubiere, P. Glyceraldehyde-3-phosphate dehydrogenase regulation in Lactococcus lactis ssp. cremoris MG1363 or relA mutant at low pH (2006), J. Appl. Microbiol., 100, 1364-1372.
[Terao 2006] Terao, Y.; Yamaguchi, M.; Hamada, S.; Kawabata, S. Multifunctional glyceraldehyde-3-phosphate dehydrogenase of Streptococcus pyogenes is essential for evasion from neutrophils (2006), J. Biol. Chem., 281, 14215-14223.
[Sirover 2005] Sirover, M.A. New nuclear functions of the glycolytic protein, glyceraldehyde-3-phosphate dehydrogenase, in mammalian cells (2005), J. Cell. Biochem., 95, 45-52.
[Kuravsky 2007] Kuravsky, M.L.; Muronetz, V.I. Somatic and sperm-specific isoenzymes of glyceraldehyde-3-phosphate dehydrogenase: comparative analysis of primary structures and functional features (2007), Biochemistry, 72, 744-749.
[Antikainen 2007] Antikainen, J.; Kuparinen, V.; Kupannen, V.; Laehteenmaeki, K.; Korhonen, T.K. pH-dependent association of enolase and glyceraldehyde-3-phosphate dehydrogenase of Lactobacillus crispatus with the cell wall and lipoteichoic acids (2007), J. Bacteriol., 189, 4539-4543.
[Nagata 2009] Nagata, H.; Iwasaki, M.; Maeda, K.; Kuboniwa, M.; Hashino, E.; Toe, M.; Minamino, N.; Kuwahara, H.; Shizukuishi, S. Identification of binding domain of Streptococcus oralis glyceraldehyde-3-phosphate dehydrogenase for Porphyromonas gingivalis major fimbriae (2009), Infect. Immun., 77, 5130-5138.
[Thanonkeo 2010] Thanonkeo, P.; Monkeang, R.; Saksirirat, W.; Thanonkeo, S.; Akiyama, K. Cloning and molecular characterization of glyceraldehyde-3-phosphate dehydrogenase gene from thermotolerant mushroom, Lentinus polychrous (2010), Afr. J. Biotechnol., 9, 3242-3251.
[Even 1999] Even, S.; Garrigues, C.; Loubiere, P.; Lindley, N.D.; Cocaign-Bousquet, M. Pyruvate metabolism in Lactococcus lactis is dependent upon glyceraldehyde-3-phosphate dehydrogenase activity (1999), Metab. Eng., 1, 198-205.
[Maeda 2013] Maeda, K.; Nagata, H.; Kuboniwa, M.; Ojima, M.; Osaki, T.; Minamino, N.; Amano, A. Identification and characterization of Porphyromonas gingivalis client proteins that bind to Streptococcus oralis glyceraldehyde-3-phosphate dehydrogenase (2013), Infect. Immun., 81, 753-763.
[Matsumura 2011] Matsumura, H.; Kai, A.; Maeda, T.; Tamoi, M.; Satoh, A.; Tamura, H.; Hirose, M.; Ogawa, T.; Kizu, N.; Wadano, A.; Inoue, T.; Shigeoka, S. Structure basis for the regulation of glyceraldehyde-3-phosphate dehydrogenase activity via the intrinsically disordered protein CP12 (2011), Structure, 19, 1846-1854.
[Wieloch 2021] Wieloch, T.; Werner, R.A.; Schleucher, J. Carbon flux around leaf-cytosolic glyceraldehyde-3-phosphate dehydrogenase introduces a 13C signal in plant glucose (2021), J. Exp. Bot., 72, 7136-7144 .
[Perez 2021] Perez, A.; Wolfe, J.; Schermerhorn, J.; Qian, Y.; Cela, B.; Kalinowski, C.; Largoza, G.; Fields, P.; Brandt, G. Thermal stability and structure of glyceraldehyde-3-phosphate dehydrogenase from the coral Acropora millepora (2021), RSC Adv., 11, 10364-10374 .